MNXR122660: reaction in the MetaNetX namespace

Reaction: H(+) (MNXM1) + trichloroacetate (MNXM3108) + H2O (WATER) = 2,2,2-trichloroethanol (MNXM3152) + O2 (MNXM735438)
Mass and charge balanced.
Compounds:
- H(+) (MNXM1; mnx:PROTON), H, charge 1, SMILES [H+]
- trichloroacetate (MNXM3108; chebi:27455), C2Cl3O2, charge -1, SMILES O=C([O-])C(Cl)(Cl)Cl
- H2O (WATER; mnx:WATER), H2O, charge 0, SMILES [H]O[H]
- 2,2,2-trichloroethanol (MNXM3152; chebi:28094), C2H3Cl3O, charge 0, SMILES OCC(Cl)(Cl)Cl
- O2 (MNXM735438; chebi:15379), O2, charge 0, SMILES O=O

The same reaction in each source database:
- MetaCyc RXN-9155: trichloroethanol + dioxygen => 2,2,2-trichloroacetate + H2O + H+
- ModelSEED rxn42342: O2 + Trichloroethanol = H2O + H+ + Trichloroacetate
